Ligand: AGN194204
Type: synthetic organic

Targets:
1. Retinoid X receptor-α [RXRA] (agonist; pIC50 9.4; human; PMID 11428923)
2. Retinoid X receptor-β [Rxrb] (agonist; pIC50 8.4; mouse; PMID 11428923)
3. Retinoid X receptor-γ (agonist; pKd 8.4; PMID 11428923)